Relations of Homo sapiens CAMK1D in HumanCyc, through Pathway Commons
These relations were computed from reaction records, so a cited paper may support only one of the underlying steps.

CAMK1D catalyses a step that follows the step catalysed by OGA [PMID 11788610].